A compound

## Properties
- Formula: C10H17N3O6S
- Exact mass: 307.0838
- Mol weight: 307.33

## Reactions
- 2 this compound + NAD+ <=> Glutathione disulfide + NADH + H+ (R00094, EC 1.8.1.7)
- 2 this compound + NADP+ <=> Glutathione disulfide + NADPH + H+ (R00115, EC 1.8.1.7)
- Oxygen + 2 this compound <=> Glutathione disulfide + Hydrogen peroxide (R00120, EC 1.8.3.3)
- Hydrogen peroxide + 2 this compound <=> Glutathione disulfide + 2 H2O (R00274, EC 1.11.1.9)
- this compound + H2O <=> Cys-Gly + L-Glutamate (R00494, EC 3.4.19.13)
- ATP + gamma-L-Glutamyl-L-cysteine + Glycine <=> ADP + Orthophosphate + this compound (R00497, EC 6.3.2.3)
- S-Succinylglutathione + H2O <=> this compound + Succinate (R00499, EC 3.1.2.13)
- S-Formylglutathione + H2O <=> Formate + this compound (R00527, EC 3.1.2.12)
- S-Acylglutathione + H2O <=> Carboxylate + this compound (R00547, EC 3.1.2.7)
- L-Cysteine + this compound + NADP+ <=> S-Glutathionyl-L-cysteine + NADPH (R00900, EC 1.8.1.10, 1.8.1.9)
- Dehydroascorbate + 2 this compound <=> Glutathione disulfide + Ascorbate (R01108, EC 1.8.5.1)
- Cystine + 2 this compound <=> Glutathione disulfide + 2 Cysteine (R01109, EC 1.8.4.4)
- Homocystine + 2 this compound <=> Glutathione disulfide + 2 Homocysteine (R01110, EC 1.8.4.1)
- CoA + Glutathione disulfide <=> CoA-glutathione + this compound (R01111, EC 1.8.4.3)
- L-Cystine + 2 this compound <=> Glutathione disulfide + 2 L-Cysteine (R01113, EC 1.8.4.4)
- this compound + L-Amino acid <=> Cys-Gly + (5-L-Glutamyl)-L-amino acid (R01262, EC 2.3.2.2)
- L-Homocystine + 2 this compound <=> 2 L-Homocysteine + Glutathione disulfide (R01292, EC 1.8.4.1)
- (R)-S-Lactoylglutathione + H2O <=> this compound + (R)-Lactate (R01736, EC 3.1.2.6)
- Thiosulfate + 2 this compound + H+ <=> Sulfite + Glutathione disulfide + Hydrogen sulfide (R01875, EC 2.8.1.3)
- ATP + this compound + Spermidine <=> ADP + Orthophosphate + Glutathionylspermidine (R01917, EC 6.3.1.8, 6.3.1.9)
- Glutathionylspermidine + H2O <=> this compound + Spermidine (R01918, EC 3.5.1.78, 3.5.1.-)
- (R)-S-Lactoylglutathione <=> this compound + Methylglyoxal (R02530, EC 4.4.1.5)
- Insulin + 2 this compound <=> Reduced insulin + Glutathione disulfide (R02824, EC 1.8.4.2)
- Leukotriene A4 + this compound <=> Leukotriene C4 (R03059, EC 4.4.1.20)
- (R)-Lactaldehyde + this compound + NAD+ <=> (R)-S-Lactoylglutathione + NADH + H+ (R03082)
- Lipid hydroperoxide + 2 this compound <=> Lipid + Glutathione disulfide + 2 H2O (R03167, EC 1.11.1.12)
- RX + this compound <=> Halide + R-S-Glutathione (R03522, EC 2.5.1.18)
- ATP + Glutathionylspermidine + this compound <=> ADP + Orthophosphate + Trypanothione (R03822, EC 6.3.1.9)
- Protein dithiol + Glutathione disulfide <=> Protein disulfide + 2 this compound (R03915, EC 1.8.4.2)
- this compound + [Glu(-Cys)]n-Gly <=> Glycine + [Glu(-Cys)]n+1-Gly (R03956, EC 2.3.2.15)
- Pyrimidodiazepine + Glutathione disulfide + H2O <=> 6-Pyruvoyltetrahydropterin + 2 this compound (R03984, EC 1.5.4.1)
- [Xanthine dehydrogenase] + Glutathione disulfide <=> [Xanthine oxidase] + 2 this compound (R04039, EC 1.8.4.7)
- S-(2-Hydroxyacyl)glutathione + H2O <=> this compound + 2-Hydroxy carboxylate (R04090, EC 3.1.2.6)
- S-Glutathionyl-L-cysteine + Sulfate <=> S-Sulfo-L-cysteine + this compound (R04860, EC 1.8.4.3)
- Hydrochloric acid + Hydroquinone + Glutathione disulfide <=> Chlorohydroquinone + 2 this compound (R05267, EC 2.5.1.-)
- 2,5-Dichlorohydroquinone + 2 this compound <=> Chlorohydroquinone + Glutathione disulfide + Hydrochloric acid (R05269, EC 2.5.1.-)
- Tetrachlorohydroquinone + 2 this compound <=> 2,3,6-Trichlorohydroquinone + Glutathione disulfide + Hydrochloric acid (R05402, EC 1.21.4.5)
- 2,3,6-Trichlorohydroquinone + 2 this compound <=> 2,6-Dichlorohydroquinone + Glutathione disulfide + Hydrochloric acid (R05403, EC 1.21.4.5)
- CoA + this compound + NADP+ <=> CoA-glutathione + NADPH + H+ (R05714, EC 1.8.1.10)
- AMP + Sulfite + Glutathione disulfide <=> Adenylyl sulfate + 2 this compound (R05717, EC 1.8.4.9)
- Methylarsonate + 2 this compound <=> Methanearsonous acid + Glutathione disulfide + H2O (R05748, EC 1.20.4.2)
- this compound + Formaldehyde <=> S-(Hydroxymethyl)glutathione (R06982, EC 4.4.1.22)
- (1R,2S)-Naphthalene 1,2-oxide + this compound <=> (1R)-Hydroxy-(2R)-glutathionyl-1,2-dihydronaphthalene (R07002, EC 2.5.1.18)
- (1S,2R)-Naphthalene 1,2-oxide + this compound <=> (1R)-Glutathionyl-(2R)-hydroxy-1,2-dihydronaphthalene (R07003, EC 2.5.1.18)
- (1S,2R)-Naphthalene 1,2-oxide + this compound <=> (1S)-Hydroxy-(2S)-glutathionyl-1,2-dihydronaphthalene (R07004, EC 2.5.1.18)
- 1-Nitronaphthalene-7,8-oxide + this compound <=> 1-Nitro-7-hydroxy-8-glutathionyl-7,8-dihydronaphthalene (R07023, EC 2.5.1.18)
- 1-Nitronaphthalene-7,8-oxide + this compound <=> 1-Nitro-7-glutathionyl-8-hydroxy-7,8-dihydronaphthalene (R07024, EC 2.5.1.18)
- 1-Nitronaphthalene-5,6-oxide + this compound <=> 1-Nitro-5-hydroxy-6-glutathionyl-5,6-dihydronaphthalene (R07025, EC 2.5.1.18)
- 1-Nitronaphthalene-5,6-oxide + this compound <=> 1-Nitro-5-glutathionyl-6-hydroxy-5,6-dihydronaphthalene (R07026, EC 2.5.1.18)
- 2 this compound + 5(S)-HPETE <=> Glutathione disulfide + 5(S)-HETE + H2O (R07034, EC 1.11.1.12)
- 2 this compound + 15(S)-HPETE <=> Glutathione disulfide + (15S)-15-Hydroxy-5,8,11-cis-13-trans-eicosatetraenoate + H2O (R07035, EC 1.11.1.12)
- Bromobenzene-3,4-oxide + this compound <=> 3,4-Dihydro-3-hydroxy-4-S-glutathionyl bromobenzene (R07069, EC 2.5.1.18)
- Bromobenzene-2,3-oxide + this compound <=> 2,3-Dihydro-2-S-glutathionyl-3-hydroxy bromobenzene (R07070, EC 2.5.1.18)
- Benzo[a]pyrene-4,5-oxide + this compound <=> 4,5-Dihydro-4-hydroxy-5-S-glutathionyl-benzo[a]pyrene (R07083, EC 2.5.1.18)
- Benzo[a]pyrene-7,8-dihydrodiol + this compound <=> 7,8-Dihydro-7-hydroxy-8-S-glutathionyl-benzo[a]pyrene + H2O (R07084, EC 2.5.1.18)
- 2,2-Dichloroacetaldehyde + this compound <=> S-(2,2-Dichloro-1-hydroxy)ethyl glutathione (R07091, EC 2.5.1.18)
- 1,1-Dichloroethylene epoxide + this compound <=> 2-(S-Glutathionyl)acetyl chloride + Hydrochloric acid (R07092, EC 2.5.1.18)
- Chloroacetyl chloride + this compound <=> S-(2-Chloroacetyl)glutathione + Hydrochloric acid (R07093, EC 2.5.1.18)
- 2-(S-Glutathionyl)acetyl chloride + this compound <=> 2-(S-Glutathionyl)acetyl glutathione + Hydrochloric acid (R07094, EC 2.5.1.18)
- Trichloroethene + this compound <=> S-(1,2-Dichlorovinyl)glutathione + Hydrochloric acid (R07100, EC 2.5.1.18)
- 1,2-Dibromoethane + this compound + H+ <=> Glutathione episulfonium ion + 2 Hydrobromic acid (R07113, EC 2.5.1.18)
- 2-Bromoacetaldehyde + this compound <=> S-(Formylmethyl)glutathione + Hydrobromic acid (R07116, EC 2.5.1.18)
- 2-(S-Glutathionyl)acetyl glutathione + H2O <=> 2-S-Glutathionyl acetate + this compound (R07124)
- Aldophosphamide + this compound <=> 4-Glutathionyl cyclophosphamide + H2O (R08280, EC 2.5.1.18)
- Trypanothione + H2O <=> this compound + Glutathionylspermidine (R08350, EC 3.5.1.-)
- Homotrypanothione + H2O <=> this compound + Glutathionylaminopropylcadaverine (R08351, EC 3.5.1.-)
- ATP + this compound + Spermine <=> ADP + Orthophosphate + Glutathionylspermine (R08352, EC 6.3.1.9)
- ATP + this compound + Glutathionylspermine <=> ADP + Orthophosphate + Bis(glutathionyl)spermine (R08353, EC 6.3.1.9)
- ATP + this compound + Aminopropylcadaverine <=> ADP + Orthophosphate + Glutathionylaminopropylcadaverine (R08354, EC 6.3.1.9)
- ATP + this compound + Glutathionylaminopropylcadaverine <=> ADP + Orthophosphate + Homotrypanothione (R08355, EC 6.3.1.9)
- Nitrile + this compound <=> Hydrogen cyanide + R-S-Glutathione (R08511, EC 2.5.1.18)
- Sulfuric monoester + this compound <=> Sulfate + R-S-Glutathione (R08512, EC 2.5.1.18)
- S-Sulfanylglutathione + Oxygen + H2O <=> this compound + Sulfite (R08678, EC 1.13.11.18)
- 15-Demethoxy-epsilon-rhodomycin + Oxygen + 2 this compound <=> beta-Rhodomycin + CO2 + H2O + Glutathione disulfide (R09338)
- Selenite + 4 this compound + 2 H+ <=> Selenodiglutathione + Glutathione disulfide + 3 H2O (R09367)
- Selenodiglutathione + this compound <=> Glutathioselenol + Glutathione disulfide (R09368)
- Aflatoxin B1-exo-8,9-epoxide + this compound <=> Aflatoxin B1exo-8,9-epoxide-GSH (R09409, EC 2.5.1.18)
- 2-(Glutathion-S-yl)-2-methylbut-3-en-1-ol <=> (3R)-3,4-Epoxy-3-methylbut-1-ene + this compound (R11411, EC 4.4.1.34)
- omega-(Methylthio)-(E)-alkanal oxime + [Reduced NADPH---hemoprotein reductase] + this compound + Oxygen <=> (E)-1-(Glutathione-S-yl)-omega-(methylthio)alkylhydroximate + [Oxidized NADPH---hemoprotein reductase] + 2 H2O (R11650, EC 1.14.14.43)
- 1-aci-Nitro-omega-(methylthio)alkane + this compound <=> (E)-1-(Glutathione-S-yl)-omega-(methylthio)alkylhydroximate + H2O (R11652, EC 1.14.14.43)
- 2-(Glutathione-S-yl)-hydroquinone + this compound <=> Glutathione disulfide + Hydroquinone (R11659, EC 1.8.5.7)
- Indole-3-acetaldehyde oxime + [Reduced NADPH---hemoprotein reductase] + this compound + Oxygen <=> S-[(E)-N-Hydroxy(indol-3-yl)acetimidoyl]-L-glutathione + [Oxidized NADPH---hemoprotein reductase] + 2 H2O (R11734, EC 1.14.14.45)
- Indole-3-acetaldoxime N-oxide + this compound <=> S-[(E)-N-Hydroxy(indol-3-yl)acetimidoyl]-L-glutathione + H2O (R11736, EC 1.14.14.45)
- (E)-Phenylacetaldoxime + [Reduced NADPH---hemoprotein reductase] + this compound + Oxygen <=> S-[(Z)-N-Hydroxy(phenyl)acetimidoyl]-L-glutathione + [Oxidized NADPH---hemoprotein reductase] + 2 H2O (R11737, EC 1.14.14.45)
- 1-aci-Nitro-2-phenylethane + this compound <=> S-[(Z)-N-Hydroxy(phenyl)acetimidoyl]-L-glutathione + H2O (R11739, EC 1.14.14.45)
- this compound <=> Cys-Gly + 5-Oxoproline (R11861, EC 4.3.2.7)
- Hepatotoxins + this compound <=> R-S-Glutathione (R11905, EC 2.5.1.18)
- Hydrogen sulfide + this compound + Quinone <=> S-Sulfanylglutathione + Hydroquinone (R11929, EC 1.8.5.8)
- S-Sulfinatoglutathione + H2O <=> this compound + Sulfite (R11947, EC 1.13.11.18)
- 2 this compound + ROOH <=> Glutathione disulfide + H2O + ROH (R12578, EC 1.11.1.27)
- S-Adenosyl-L-methionine + Arsenic triglutathione + Thioredoxin + 2 H2O <=> S-Adenosyl-L-homocysteine + Methanearsonous acid + 3 this compound + Thioredoxin disulfide (R12917, EC 2.1.1.137)
- 2 S-Adenosyl-L-methionine + Arsenic triglutathione + 2 Thioredoxin + H2O <=> 2 S-Adenosyl-L-homocysteine + Dimethylarsinous acid + 3 this compound + 2 Thioredoxin disulfide (R12918, EC 2.1.1.137)
- 3 S-Adenosyl-L-methionine + Arsenic triglutathione + 3 Thioredoxin <=> 3 S-Adenosyl-L-homocysteine + Trimethylarsane + 3 this compound + 3 Thioredoxin disulfide (R12919, EC 2.1.1.137)
- S-Methyl-1-thio-D-xylulose 5-phosphate + this compound <=> 1-Deoxy-D-xylulose 5-phosphate + S-(Methylsulfanyl)glutathione (R12946, EC 2.8.4.6)
- 2 this compound + 12(S)-HPETE <=> Glutathione disulfide + 12(S)-HETE + H2O (R13043, EC 1.11.1.12)

## Pathways
- Cysteine and methionine metabolism (map00270)
- Glutathione metabolism (map00480)
- Metabolic pathways (map01100)
- Biosynthesis of cofactors (map01240)
- ABC transporters (map02010)
- Ferroptosis (map04216)
- Thyroid hormone synthesis (map04918)
- Bile secretion (map04976)
- Chemical carcinogenesis - reactive oxygen species (map05208)
- Diabetic cardiomyopathy (map05415)

## Modules
- Glutathione biosynthesis, glutamate => this compound (M00118)

## Networks
- Glutathione biosynthesis (nt06026)
- Ferroptosis (nt06525)

## Classification
- Compounds with biological roles > Vitamins and cofactors > Cofactors > Coenzymes

This compound is Glutathione.
KEGG compound C00051
Also called: 5-L-Glutamyl-L-cysteinylglycine; N-(N-gamma-L-Glutamyl-L-cysteinyl)glycine; gamma-L-Glutamyl-L-cysteinyl-glycine; GSH; Reduced glutathione

## Comment
- Same as: D00014

## Cross-references
- CAS: 70-18-8
- PubChem: 3353
- ChEBI: 16856
- KNApSAcK: C00001518
- PDB-CCD: GSH[PDBj] VDW[PDBj]
- J-GLOBAL: J10.686K
